RHEA:63020: (9Z,12Z)-octadecadienamide + H2O = (9Z,12Z)-octadecadienoate + NH4(+)

Left side:
- (9Z,12Z)-octadecadienamide [linoleamide]: CHEBI:82984; formula C18H33NO, charge 0; SMILES CCCCC/C=C\C/C=C\CCCCCCCC(N)=O
- H2O [water]: CHEBI:15377; formula H2O, charge 0; SMILES O
Right side:
- (9Z,12Z)-octadecadienoate [linoleate]: CHEBI:30245; formula C18H31O2, charge -1; SMILES CCCCC/C=C\C/C=C\CCCCCCCC(=O)[O-]
- NH4(+) [ammonium]: CHEBI:28938; formula H4N, charge 1; SMILES [NH4+]
Reaction SMILES (left to right): CCCCC/C=C\C/C=C\CCCCCCCC(N)=O.[H]O[H]>>CCCCC/C=C\C/C=C\CCCCCCCC(=O)[O-].[H][N+]([H])([H])[H]
Status: approved, chemically balanced.
Specific form of: a fatty acylamide + H2O = a fatty acid + NH4(+) (RHEA:63032)

Enzymes curated in Swiss-Prot (4 proteins, 4 organisms):
- Rattus norvegicus (Rat): Faah, Fatty-acid amide hydrolase 1 (P97612; physiological direction left-to-right; experimental; PMID:11128635)
- Homo sapiens (Human): FAAH, Fatty-acid amide hydrolase 1 (O00519; physiological direction left-to-right; by similarity)
- Mus musculus (Mouse): Faah, Fatty-acid amide hydrolase 1 (O08914; physiological direction left-to-right; by similarity)
- Sus scrofa (Pig): FAAH, Fatty-acid amide hydrolase 1 (Q9TUI8; physiological direction left-to-right; by similarity)

Literature: PMID:11128635
